# 3,6-anhydro-alpha-L-galactose dehydrogenase
EC 1.2.1.92
Class: Oxidoreductases > Acting on the aldehyde or oxo group of donors > With NAD+ or NADP+ as acceptor
Systematic name: 3,6-anhydro-alpha-L-galactopyranose:NAD(P)+ 1-oxidoredutase

Reaction
  3,6-anhydro-alpha-L-galactopyranose + NAD(P)+ + H2O = 3,6-anhydro-L-galactonate + NAD(P)H + H+

Reactions in KEGG
  3,6-Anhydro-alpha-L-galactopyranose + NAD+ + H2O <=> 3,6-Anhydro-L-galactonate + NADH + H+ (R10861)
  3,6-Anhydro-alpha-L-galactopyranose + NADP+ + H2O <=> 3,6-Anhydro-L-galactonate + NADPH + H+ (R10862)

Substrates
  3,6-anhydro-alpha-L-galactopyranose; NAD+; NADP+; H2O

Products
  3,6-anhydro-L-galactonate; NADH; NADPH; H+

Comment
  The enzyme, characterized from the marine bacterium Vibrio sp. EJY3, is involved in a degradation pathway for 3,6-anhydro-alpha-L-galactose, a major component of the polysaccharides produced by red macroalgae, such as agarose and porphyran.

Orthologs
  3,6-anhydro-alpha-L-galactose dehydrogenase (ahgd, K20548)

History
  EC 1.2.1.92 created 2014

References
  Yun EJ et al. The novel catabolic pathway of 3,6-anhydro-L-galactose, the main component of red macroalgae, in a marine bacterium. Environ Microbiol 17:1677-88 (2015) PMID:25156229
